# Prunasin
KEGG compound C00844
Also called: (R)-Prunasin

Properties
- Formula: C14H17NO6
- Exact mass: 295.1056
- Mol weight: 295.29

Reactions
- Prunasin + H2O <=> Mandelonitrile + D-Glucose (R02558, EC 3.2.1.118, 3.2.1.21)
- Prunasin + D-Glucose <=> Amygdalin + H2O (R02985, EC 3.2.1.117, 3.2.1.21)
- Mandelonitrile + UDP-glucose <=> Prunasin + UDP (R10638, EC 2.4.1.354)
- Prunasin + UDP-glucose <=> Amygdalin + UDP (R10639)

Pathways
- Cyanoamino acid metabolism (map00460)
- Metabolic pathways (map01100)
- Biosynthesis of secondary metabolites (map01110)

Classification
- Phytochemical compounds > Amino acid related compounds > Cyanogenic glucosides > Cyanogenic glucosides derived from phenylalanine
- Natural toxins > Phytotoxins > Glycosides > Cyanogenic glycosides
- Glycosides > O-glycosides > Cyanogenic glycosides

Cross-references
- CAS: 99-18-3
- PubChem: 4101
- ChEBI: 17396 27761
- KNApSAcK: C00001454 C00034206
- NIKKAJI: J113.483C
